MNXR196424: RXN-13345.c

Reaction: deoxyviolaceinate (MNXM1372604) + H(+) (MNXM1) + O2 (MNXM735438) = CO2 (MNXM13) + deoxyviolacein (MNXM98206) + H2O (WATER)
Mass and charge balanced.
Compounds:
- deoxyviolaceinate (MNXM1372604; seedM:cpd24296), C21H14N3O3, charge -1, SMILES O=C([O-])C1=C(C2C(=O)NC3=CC=CC=C32)C=C(C2=CNC3=CC=CC=C32)N1
- H(+) (MNXM1; mnx:PROTON), H, charge 1, SMILES [H+]
- O2 (MNXM735438; chebi:15379), O2, charge 0, SMILES O=O
- CO2 (MNXM13; chebi:16526), CO2, charge 0, SMILES O=C=O
- deoxyviolacein (MNXM98206; chebi:131915), C20H13N3O2, charge 0, SMILES O=C1NC(C2=CNC3=C2C=CC=C3)=C/C1=C1\C(=O)NC2=C1C=CC=C2
- H2O (WATER; mnx:WATER), H2O, charge 0, SMILES [H]O[H]

The same reaction in each source database:
- ModelSEED rxn23606 (RXN-13345.c): O2 + H+ + deoxyviolaceinate = H2O + CO2 + deoxyviolacein
